Agrin in Postsynaptic Differentiation (PW122139)

Organism: Homo sapiens
Category: Signaling

Description
Agrin and acetylcholine act in parallel to shape the postsynaptic apparatus, and skeletal neuromuscular junction development depends critically on the interactions between these factors. In addition to its role in clustering acetylcholine, which has been demonstrated in vitro, agrin also acts to antagonize the effect of acetylcholine receptors. The antideclustering effects of agrin are physiologically crucial, agrin's antideclustering effects in vitro require its z-exon which has been shown to be required for postsynaptic differentiation in vivo.

Proteins
Mitogen-activated protein kinase 3 (MAPK3, P27361); Mitogen-activated protein kinase 1 (MAPK1, P28482); Agrin (AGRN, O00468); Dystroglycan (DAG1, Q14118); Utrophin (UTRN, P46939); Paxillin (PXN, P49023); Dystrophin (DMD, P11532); Actin, alpha skeletal muscle (ACTA1, P68133); Src substrate cortactin (CTTN, Q14247); Segment polarity protein dishevelled homolog DVL-1 (DVL1, O14640); Serine/threonine-protein kinase PAK 6 (PAK6, Q9NQU5); Serine/threonine-protein kinase PAK 1 (PAK1, Q13153); Serine/threonine-protein kinase PAK 2 (PAK2, Q13177); Serine/threonine-protein kinase PAK 3 (PAK3, O75914); Serine/threonine-protein kinase PAK 4 (PAK4, O96013); Serine/threonine-protein kinase PAK 7 (PAK5, Q9P286)

Genes in the diagram
EGFR, RAPSN, PTK2, SRC, GIT2, ARHGEF6, MUSK, MAPK8, RAC1, CDC42, SP1, JUN

Compounds and other labels in the diagram
Integrin; Neuregulin; Phosphate

References
PMID 16043708